Target: CSK
Organism: Homo sapiens
Identifier: P41240
Protein name: Tyrosine-protein kinase CSK

Regulation collected from pathway and interaction resources:
SRC (Proto-oncogene tyrosine-protein kinase Src) activates or inhibits CSK [Adhesome, BioGRID, HINT, HPRD, Wang; PMID 10592173, 1383688, 14665621, 17525734, 7513429, 7687537, 12387813, 7678701, 9208935]
PAG1 (Phosphoprotein associated with glycosphingolipid-enriched microdomains 1) activates (majority of sources) or inhibits CSK [BioGRID, Cui2007, HINT, HPRD, IntAct, TCRcuration, Wang; PMID 31125786, 10790433, 18070987, 32707033, 33961781, 12614359, 23109003, 23331499]
CSK (Tyrosine-protein kinase CSK) activates CSK [HINT, HPRD, Kinexus, NetPath, PhosphoSite, SIGNOR, iPTMnet; PMID 14625311, 19888460, 7511113, 9148770, 9221755]
LYN (Tyrosine-protein kinase Lyn) activates or inhibits CSK [Adhesome, HPRD; PMID 10415030, 10592173, 8612628, 8794770, 9171348]
FYN (Tyrosine-protein kinase Fyn) activates CSK [Adhesome, HPRD, SPIKE; PMID 1985196, 7524477, 8262983, 16713569]
PRKACA (cAMP-dependent protein kinase catalytic subunit alpha) activates CSK [Adhesome, HPRD, HPRD-phos, Kinexus, PhosphoPoint, PhosphoSite, SIGNOR, Wang, iPTMnet; PMID 11181701, 9224730, 12600271, 31125786]
PXN (Paxillin) activates CSK [Adhesome, BioGRID, HPRD, IntAct, Li2012, SPIKE, Wang; PMID 11695992, 14665621, 7529872, 9890993]
DAB2 (Disabled homolog 2) activates CSK [HPRD, SPIKE, SignaLink3; PMID 12473651, 16713569, 23331499]
CREBBP (Histone lysine acetyltransferase CREBBP) activates CSK [Cui2007, HPRD, SIGNOR, SignaLink3, Wang; PMID 10801129, 23331499]
IGF1R (Insulin-like growth factor 1 receptor) activates CSK [HPRD, Lit-BM-17, SignaLink3, Wang; PMID 10026153, 23331499]
ITGB3 (Integrin beta-3) activates CSK [Adhesome, Wang; PMID 10592173, 11940607]
PTK2 (Focal adhesion kinase 1) activates CSK [Adhesome, HPRD, Wang; PMID 7529872, 9890993]
AXL (Tyrosine-protein kinase receptor UFO) acts on CSK [MPPI, PhosphoPoint; PMID 9178760]
CD247 (T-cell surface glycoprotein CD3 zeta chain) inhibits CSK [HPRD, Wang; PMID 9172452]
DOK1 (Docking protein 1) activates CSK [HPRD, NetPath, SPIKE, Wang; PMID 9221755]
IRS1 (Insulin receptor substrate 1) activates CSK [Adhesome; PMID 8756634]
ITGA1 (Integrin alpha-1) activates CSK [Adhesome, Wang; PMID 10592173]
ITGA10 (Integrin alpha-10) activates CSK [Adhesome, Wang; PMID 10592173]
ITGA11 (Integrin alpha-11) activates CSK [Adhesome, Wang; PMID 10592173]
ITGA2 (Integrin alpha-2) activates CSK [Adhesome, Wang; PMID 10592173]
ITGA3 (Integrin alpha-3) activates CSK [Adhesome, Wang; PMID 10592173]
ITGA4 (Integrin alpha-4) activates CSK [Adhesome, Wang; PMID 10592173]
ITGA5 (Integrin alpha-5) activates CSK [Adhesome, Wang; PMID 10592173]
ITGA6 (Integrin alpha-6) activates CSK [Adhesome, Wang; PMID 10592173]
ITGA7 (Integrin alpha-7) activates CSK [Adhesome, Wang; PMID 10592173]
ITGA8 (Integrin alpha-8) activates CSK [Adhesome, Wang; PMID 10592173]
ITGA9 (Integrin alpha-9) activates CSK [Adhesome, Wang; PMID 10592173]
ITGAD (Integrin alpha-D) activates CSK [Adhesome, Wang; PMID 10592173]
ITGAE (Integrin alpha-E) activates CSK [Adhesome, Wang; PMID 10592173]
ITGAL (Integrin alpha-L) activates CSK [Adhesome, Wang; PMID 10592173]
ITGAM (Integrin alpha-M) activates CSK [Adhesome, Wang; PMID 10592173]
ITGAV (Integrin alpha-V) activates CSK [Adhesome, Wang; PMID 10592173]
ITGAX (Integrin alpha-X) activates CSK [Adhesome, Wang; PMID 10592173]
ITGB1 (Integrin beta-1) activates CSK [Adhesome, Wang; PMID 10592173]
ITGB2 (Integrin beta-2) activates CSK [Adhesome, Wang; PMID 10592173]
ITGB4 (Integrin beta-4) activates CSK [Adhesome, Wang; PMID 10592173]
ITGB5 (Integrin beta-5) activates CSK [Adhesome, Wang; PMID 10592173]
ITGB6 (Integrin beta-6) activates CSK [Adhesome, Wang; PMID 10592173]
ITGB7 (Integrin beta-7) activates CSK [Adhesome, Wang; PMID 10592173]
ITGB8 (Integrin beta-8) activates CSK [Adhesome, Wang; PMID 10592173]
PECAM1 (Platelet endothelial cell adhesion molecule) activates CSK [HPRD, Wang; PMID 9624175]
Signalling regulators without a cited paper, each inhibits CSK: B2M, CD3D, CD3E, CD3G, CD4, CD8A, CD8B, HLA-A, HLA-DRA, HLA-DRB1, ZAP70 [Wang]
Signalling regulators without a cited paper, each activates CSK: BCR, CD79A, CD79B, FCGR2B, FLT1, FLT4, GNAI1, GNAI2, GNAI3, ITGA2B, KDR, PRKACG, PRKAR1A, PRKAR1B, PRKAR2A, PRKAR2B, RPS6KA2, VEGFA [Wang]; PRKACB [Cui2007, Wang]
Signalling regulators without a cited paper, each acts on CSK: IKBKB [PhosphoPoint]
AR (Androgen receptor) regulates transcription of CSK [HTRIdb; PMID 20610535]
STAT6 (Signal transducer and activator of transcription 6) regulates transcription of CSK [PAZAR; PMID 21828071]
hsa-miR-192* targets the mRNA of CSK [miRTarBase; PMID 36914869]
Phosphorylation at Tyr304 by CSK [HPRD, KEA, RLIMS-P, SIGNOR; PMID 9148770]
Phosphorylation at Ser364 by PRKACA [HPRD, KEA, PhosphoSite, SIGNOR; PMID 11181701, 12600271]
Binding partners, no direction known: SRCIN1 [Adhesome, ELM, HINT; PMID 17525734, 23383002]; TGFB1I1 [Adhesome, Wang; PMID 9858471]

Intercellular roles and location: intracellular, plasma membrane, receptor
SIGNOR pathways: EBV infection; Mitochondrial dynamics in T cell exhaustion; T cell activation
NetPath pathways: B cell receptor (BCR); Epidermal growth factor receptor (EGFR); T Cell Receptor (TCR)
SignaLink pathways: Receptor tyrosine kinase; T-cell receptor